Organism: Streptomyces coelicolor A3(2)
Source: Abasy Atlas

Repressed targets (1):
- SCO6703: weak evidence

Regulon: SCO6704 regulon
